Pathway: UMP biosynthesis via de novo pathway
Organism: Gillisella ampelina (strain ATCC BAA-846 / DSM 112012 / S4) (Agrobacterium vitis)

Class: Pyrimidine metabolism

Sub-pathway: (S)-dihydroorotate from bicarbonate
Step 2 of 3: Aspartate carbamoyltransferase catalytic subunit, gene pyrB (Avi_1762), UniProt B9JVI4, EC 2.1.3.2
  carbamoyl phosphate + L-aspartate = N-carbamoyl-L-aspartate + phosphate + H(+) [RHEA:20013]
  Function: Catalyzes the condensation of carbamoyl phosphate and aspartate to form carbamoyl aspartate and inorganic phosphate, the committed step in the de novo pyrimidine nucleotide biosynthesis pathway.
  Evidence for the pathway: by sequence model
Step 3 of 3: Dihydroorotase, gene pyrC (Avi_0524), UniProt B9JQV9, EC 3.5.2.3
  (S)-dihydroorotate + H2O = N-carbamoyl-L-aspartate + H(+) [RHEA:24296]
  Cofactors: Zn(2+)
  Evidence for the pathway: by sequence model

Sub-pathway: orotate from (S)-dihydroorotate (quinone route)
Step 1 of 1: Dihydroorotate dehydrogenase (quinone), gene pyrD (Avi_0586), UniProt B9JR03, EC 1.3.5.2
  (S)-dihydroorotate + a quinone = orotate + a quinol [RHEA:30187]
  Cofactors: FMN
  Location: Cell membrane; Peripheral membrane protein
  Function: Catalyzes the conversion of dihydroorotate to orotate with quinone as electron acceptor.
  Evidence for the pathway: by sequence model

Sub-pathway: UMP from orotate
Step 1 of 2: Orotate phosphoribosyltransferase, gene pyrE (Avi_0528), UniProt B9JQW1, EC 2.4.2.10
  orotidine 5'-phosphate + diphosphate = orotate + 5-phospho-alpha-D-ribose 1-diphosphate [RHEA:10380]
  Cofactors: Mg(2+)
  Evidence for the pathway: by sequence model
Step 2 of 2: Orotidine 5'-phosphate decarboxylase, gene pyrF (Avi_0347), UniProt B9JZC0, EC 4.1.1.23
  orotidine 5'-phosphate + H(+) = UMP + CO2 [RHEA:11596]
  Evidence for the pathway: by sequence model
